MNXR123519: cis-delta5-3-hydroxyC24:1-[acyl-carrier protein] dehydratase

Reaction: O-[S-(3R-hydroxy-5Z-tetracosenoylpantetheine)-4'-phosphoryl]-L-serine residue = O-[S-(2E,5Z-tetracosadienoylpantetheine)-4'-phosphoryl]-L-serine residue + H2O
Mass and charge balanced.
Compounds:
- O-[S-(3R-hydroxy-5Z-tetracosenoylpantetheine)-4'-phosphoryl]-L-serine residue (MNXM11090; chebi:87854), C38H69N3O10PS*2, charge -1, SMILES [*]N[C@@H](COP(=O)([O-])OCC(C)(C)[C@@H](O)C(=O)NCCC(=O)NCCSC(=O)C[C@H](O)C/C=C\CCCCCCCCCCCCCCCCCC)C([*])=O
- O-[S-(2E,5Z-tetracosadienoylpantetheine)-4'-phosphoryl]-L-serine residue (MNXM13127; chebi:87855), C38H67N3O9PS*2, charge -1, SMILES [*]N[C@@H](COP(=O)([O-])OCC(C)(C)[C@@H](O)C(=O)NCCC(=O)NCCSC(=O)/C=C/C/C=C\CCCCCCCCCCCCCCCCCC)C([*])=O
- H2O (WATER; mnx:WATER), H2O, charge 0, SMILES [H]O[H]
EC numbers: 4.2.1.M1

The same reaction in each source database:
- MetaCyc RXN1G-27 (cis-delta5-3-hydroxyC24:1-[acyl-carrier protein] dehydratase): a (3R,5Z)-3-hydroxytetracos-5-enoyl-[acp] => a (2E,5Z)-tetracosa-2,5-dienoyl-[acp] + H2O
- ModelSEED rxn26603 (cis-delta5-3-hydroxyC24:1-[acyl-carrier protein] dehydratase; RXN1G-27.c): a cis-delta5-3-hydroxyC24:1-[acp] = H2O + a trans-delta2-cis-delta5-C24:2-[acp]
